# Class A orphans
Organism: Homo sapiens
Source: GPCRdb, subfamily

Members (80):
1. GPR101, GPR12, GPR132, GPR135, GPR139, GPR141, GPR142, GPR146, GPR148, GPR149, GPR15, GPR150, GPR151, GPR152, GPR153, GPR160, GPR161, GPR162, GPR17, GPR171, GPR173, GPR174, GPR176, GPR182, GPR183, GPR19, GPR20, GPR21, GPR22, GPR25, GPR26, GPR27, GPR3, GPR31, GPR32, GPR33, GPR34, GPR35, GPR37, GPR37L1, GPR39, GPR4, GPR45, GPR50, GPR52, GPR6, GPR61, GPR62, GPR63, GPR65
2. GPR68, GPR75, GPR78, GPR82, GPR83, GPR84, GPR85, GPR87, GPR88, LGR4, LGR5, LGR6, MAS1, MAS1L, MRGPRD, MRGPRE, MRGPRF, MRGPRG, MRGPRX1, MRGPRX2, MRGPRX3, MRGPRX4, P2RY10, P2RY8, TAAR2, TAAR3P, TAAR5, TAAR6, TAAR8, TAAR9